Pgk1: innate immunity interactions
Curated in InnateDB. Organism: Mus musculus.

- Eed physically associates with Pgk1 (physical association). coimmunoprecipitation, stem cell, embryo, PMID 24457600